Curated chemical-gene interactions, Comparative Toxicogenomics Database
Organism: Oryctolagus cuniculus

The compound results in increased expression of mRNA:
- CYBB, FTL, HIF1A, HMOX1, NOX4 (PMID 23831762)
- COL1A1, DES, IL6, NPPA (PMID 27816693)
- CDKN1A (PMID 38290791)

The compound results in decreased expression of mRNA:
- ALAS1, COX4I1, SOD-2 (PMID 23831762)
- SOD2 (PMID 27816693)

The compound results in decreased expression of protein:
- ACHE, BCHE (PMID 8906433)

The compound results in increased activity of protein:
- AKR1C2, CBR1 (PMID 15588138)

The compound results in increased cleavage of protein:
- CASP3, PARP1 (PMID 22252735)

The compound results in increased secretion of protein:
- TNNI3, TNNT2 (PMID 17587482)

The compound results in decreased phosphorylation of protein:
- AKT1 (PMID 22252735)

The compound results in increased phosphorylation of protein:
- TP53 (PMID 38290791)

Interactions in context:
- Dexrazoxane inhibits the reaction [the compound results in decreased expression of ALAS1 mRNA] (PMID 23831762)
- pyrazolanthrone inhibits the reaction [the compound results in increased cleavage of CASP3 protein] (PMID 22252735)
- Dexrazoxane inhibits the reaction [the compound results in decreased expression of COX4I1 mRNA] (PMID 23831762)
- Dexrazoxane inhibits the reaction [the compound results in increased expression of CYBB mRNA] (PMID 23831762)
- [pyridoxal isonicotinoyl hydrazone co-treated with the compound] results in increased activity of CYP1A1 protein (PMID 15588138)
- [salicylaldehyde isonicotinoyl hydrazone co-treated with the compound] results in increased activity of CYP1A1 protein (PMID 15588138)
- [pyridoxal isonicotinoyl hydrazone co-treated with the compound] results in increased activity of CYP1A2 protein (PMID 15588138)
- [salicylaldehyde isonicotinoyl hydrazone co-treated with the compound] results in increased activity of CYP1A2 protein (PMID 15588138)
- Dexrazoxane inhibits the reaction [the compound results in increased expression of FTL mRNA] (PMID 23831762)
- Dexrazoxane inhibits the reaction [the compound results in increased expression of HIF1A mRNA] (PMID 23831762)
- Dexrazoxane inhibits the reaction [the compound results in increased expression of HMOX1 mRNA] (PMID 23831762)
- Dexrazoxane inhibits the reaction [the compound results in increased expression of NOX4 mRNA] (PMID 23831762)
- Dexrazoxane inhibits the reaction [the compound results in decreased expression of SOD-2 mRNA] (PMID 23831762)

Effects on cell and tissue processes:
- the compound results in increased lipid oxidation, in Heart Ventricles, Myocardium (PMID 27816693)
- [the compound results in increased lipid oxidation] which results in increased abundance of Malondialdehyde, in Heart Ventricles, Myocardium (PMID 27816693)

Compound: Daunorubicin (MeSH D003630)
